Cyclohexane degradation pathway (EAWAG Biocatalysis/Biodegradation Database)

Cyclohexane is a natural constituent of crude petroleum. Petroleum products occur naturally or are released into the environment as industrial wastes or sometimes released accidently.
Rouviere P. E. and Chen M. W. (2003) have isolated a bacterial strain, belonging to the class of beta-proteobacteria - Brachymonas petroleovorans CHX. This bacterium is capable of using cyclohexane as a carbon source for its growth. Brzostowicz et al. (2005) have identified two gene clusters in the above bacterium that are induced in presence of cyclohexane and are involved in cyclohexane metabolism. One gene cluster encodes enzymes involved in oxidation of cyclohexane to cyclohexanol. The enzyme catalyzing this reaction is found to be homologous to butane monooxygenase, encoded by the bmo gene operon, whose nucleotide sequence is reported (Sluis et al., 2002). The second larger cluster of genes encodes all the enzymes required for oxidation of cyclohexanol to adipate. Bacteria, such as Acinetobacter sp. NCIB 9871 and Rhodococcus globerulus CL1, are also known to grow on Cycloxanol. It is suggested that adipate continues to be degraded into carbon dioxide by a beta-oxidation process. A similar pathway showing cyclohexanol degradation is also illustrated in the KEGG database.
Organisms known to start this pathway: Acinetobacter sp. NCIB 9871; Rhodococcus globerulus CL1.

Reactions in order from the starting compound:
1. butane monooxygenase (EC 1.14.15.-): Cyclohexane (C1CCCCC1) + O2 + NAD(P)H + H+ => Cyclohexanol (OC1CCCCC1) + NAD(P)+ + H2O; rule bt0242: secondary Aliphatic to secondary Alcohol; reference: Brzostowicz PC, Walters DM, Jackson RE, Halsey KH, Ni H, Rouviere PE. Environ Microbiol (2005) 7(2): 179-90.
2. cyclohexanol dehydrogenase (EC 1.1.1.245): Cyclohexanol (OC1CCCCC1) + NAD+ => Cyclohexanone (O=C1CCCCC1) + NADH + H+; rule bt0002: secondary Alcohol to Ketone; reference: Dangel W, Tschech A, Fuchs G. Arch Microbiol (1989) 152(3): 271-9.
3. cyclohexanone 1,2-monooxygenase (EC 1.14.13.22): Cyclohexanone (O=C1CCCCC1) + NADPH + O2 => 1-Oxa-2-oxocycloheptane (O=C1CCCCCO1) + NADP+ + OH-; rule bt0071: cyclic Ketone to cyclic Ester; reference: Trudgill PW. Methods Enzymol (1990) 188: 70-7.
4. 1-oxa-2-oxocycloheptane lactonase (EC 3.1.1.-): 1-Oxa-2-oxocycloheptane (O=C1CCCCCO1) + H2O => 6-Hydroxyhexanoate (OCCCCCC([O-])=O); rule bt0024: Lactone to Hydroxycarboxylate; reference: Donoghue NA, Trudgill PW. Eur J Biochem (1975) 60(1): 1-7.
5. 6-hydroxyhexanoate dehydrogenase (EC 1.1.1.258): 6-Hydroxyhexanoate (OCCCCCC([O-])=O) + NAD+ => 6-Oxohexanoate ([O-]C(=O)CCCCC=O) + NADH + H+; rule bt0001: primary Alcohol to Aldehyde; reference: Donoghue NA, Trudgill PW. Eur J Biochem (1975) 60(1): 1-7.
6. 6-oxohexanoate dehydrogenase (EC 1.2.1.63): 6-Oxohexanoate ([O-]C(=O)CCCCC=O) + NADP+ + H2O => Adipate ([O-]C(=O)CCCCC([O-])=O) + NADPH + 2H+; rule bt0003: Aldehyde to Carboxylate; reference: Donoghue NA, Trudgill PW. Eur J Biochem (1975) 60(1): 1-7.
7. adipate-CoA ligase (EC 6.2.1.-): Adipate ([O-]C(=O)CCCCC([O-])=O) + CoASH + ATP => Adipyl-CoA (CC(C)(COP(O)(=O)OP(O)(=O)OCC1OC(C(O)C1OP(O)(O)=O)n1cnc2c(N)ncnc12)C(O)C(=O)NCCC(=O)NCCSC(=O)CCCCC([O-])=O) + OH- + ADP/AMP + Pi/PPi; reference: Campbell JW, Morgan-Kiss RM, Cronan JE Jr. Mol Microbiol (2003) 47(3): 793-805.
8. enoyl-CoA reductase (EC 1.3.99.-): Adipyl-CoA (CC(C)(COP(O)(=O)OP(O)(=O)OCC1OC(C(O)C1OP(O)(O)=O)n1cnc2c(N)ncnc12)C(O)C(=O)NCCC(=O)NCCSC(=O)CCCCC([O-])=O) + FAD => 5-Carboxy-2-pentenoyl-CoA (CC(C)(COP(O)(=O)OP(O)(=O)OCC1OC(C(O)C1OP(O)(O)=O)n1cnc2c(N)ncnc12)C(O)C(=O)NCCC(=O)NCCSC(=O)\C=C\CCC([O-])=O) + FADH2; rule bt0341: 2-Methyl or 2,3-unsubstituted-alkyl-CoA derivative to 2,3-Didehydroalkyl-CoA derivative; reference: Campbell JW, Morgan-Kiss RM, Cronan JE Jr. Mol Microbiol (2003) 47(3): 793-805.
9. enoyl-CoA hydratase (EC 4.2.1.17): 5-Carboxy-2-pentenoyl-CoA (CC(C)(COP(O)(=O)OP(O)(=O)OCC1OC(C(O)C1OP(O)(O)=O)n1cnc2c(N)ncnc12)C(O)C(=O)NCCC(=O)NCCSC(=O)\C=C\CCC([O-])=O) + H2O => (3S)-3-Hydroxyadipyl-CoA (CC(C)(COP(O)(=O)OP(O)(=O)OC[C@H]1O[C@H]([C@H](O)[C@@H]1OP(O)(O)=O)n1cnc2c(N)ncnc12)[C@@H](O)C(=O)NCCC(=O)NCCSC(=O)CC(O)CCC([O-])=O); rule bt0335: trans-D2-Enoyl-CoA to 3-Hydroxyacyl-CoA.
10. 3-hydroxyacyl-CoA dehydrogenase (EC 1.1.1.35): (3S)-3-Hydroxyadipyl-CoA (CC(C)(COP(O)(=O)OP(O)(=O)OC[C@H]1O[C@H]([C@H](O)[C@@H]1OP(O)(O)=O)n1cnc2c(N)ncnc12)[C@@H](O)C(=O)NCCC(=O)NCCSC(=O)CC(O)CCC([O-])=O) + NAD+ => 3-Oxoadipyl-CoA (CC(C)(COP(O)(=O)OP(O)(=O)OCC1OC(C(O)C1OP(O)(O)=O)n1cnc2c(N)ncnc12)C(O)C(=O)NCCC(=O)NCCSC(=O)CC(=O)CCC([O-])=O) + NADH + H+; rule bt0336: 3-Hydroxyacyl-CoA to 3-Ketoacyl-CoA.

Text map:
                Cyclohexane
      Brachymonas petroleovorans CHX
                     |
                     |
                     | butane monooxygenase
                     |
                     |
                     v
                Cyclohexanol
                     |
                     |
                     | cyclohexanol dehydrogenase
                     |
                     |
                     v                 from the
               Cyclohexanone <-------- Cyclohexylsulfamate
                     |                 Pathway
                     |
                     | cyclohexanone 1,2-monooxygenase
                     |
                     |
                     v
           1-Oxa-2-oxocycloheptane
                     |
                     |
                     | 1-oxa-2-oxocycloheptane lactonase
                     |
                     |
                     v
             6-Hydroxyhexanoate
                     |
                     |
                     | 6-hydroxyhexanoate dehydrogenase
                     |
                     |
                     V             from the
               6-Oxohexanoate <--- Caprolactam
                     |             Pathway
                     |
                     | 6-oxohexanoate dehydrogenase
                     |
                     |
                     V
                  Adipate
                     |
                     |
                     | adipate-CoA ligase
                     |
                     |
                     V
                 Adipyl-CoA
                     |
                     |
                     | adipyl-CoA dehydrogenase
                     |
                     |
                     V                     from the
         5-Carboxy-2-pentenoyl-CoA <------ Phenylacetate
                     |                     Pathway
                     |
                     | enoyl-CoA hydratase
                     |
                     |
                     v
         (3S)-3-Hydroxyadipyl-CoA
                     |
                     |
                     | 3-hydroxyacyl-CoA dehydrogenase
                     |
                     |
                     v
              3-Oxoadipyl-CoA
                     |
                     |
                     |
                     |
                     |
                     v
                   to the
                Nitrophenol
                  Pathway